Organism: Mus musculus

Ligands in cell-cell communication lists:
22HC (made or released through Cyp11a1): listed by CellChatDB v2; 27HC signalling; non-protein signaling
22HC (made or released through Cyp3a13): listed by CellChatDB v2; 27HC signalling; non-protein signaling
Androsterone: listed by MEBOCOST; metabolite nuclear receptor
Androsterone (made or released through Hsd17b6): listed by CellChatDB v2; Androsterone signalling; non-protein signaling
Chenodeoxycholic acid: listed by MEBOCOST; metabolite nuclear receptor; PMID 20615454

Receptor: Nr1h4
Protein name: Bile acid receptor